# (+)-Bornyl diphosphate
KEGG compound C03190

Properties:
  Formula: C10H20O7P2
  Exact mass: 314.0684
  Mol weight: 314.21

Reactions:
  (+)-Bornyl diphosphate <=> Geranyl diphosphate (R02007, EC 5.5.1.8)
  (+)-Bornyl diphosphate + H2O <=> (+)-Borneol + Diphosphate (R08529, EC 3.1.7.3)

Pathways:
  Monoterpenoid biosynthesis (map00902)
  Biosynthesis of terpenoids and steroids (map01062)
  Metabolic pathways (map01100)
  Biosynthesis of secondary metabolites (map01110)

Classification:
  Lipids > PR  Prenol lipids > PR01 Isoprenoids > PR0102 C10 isoprenoids (monoterpenes) > PR010212 Bicyclic monoterpenoids
  Phytochemical compounds > Terpenoids > Monoterpenoids (C10) > Cyclic monoterpenes

Cross-references:
  PubChem: 6069
  ChEBI: 15395
  LIPIDMAPS: LMPR0102120009
  KNApSAcK: C00000817
  J-GLOBAL: J968.877C
